Caption: Sphingolipids metabolo-genomic pathway patterns associated with chronic obstructive pulmonary disease (COPD) subphenotypes. (A) Detailed sphingolipid metabolic pathway with the major ceramide synthetic pathways noted as sphingomyelinase, de novo, and recycling pathways (abbreviations list in the text). Individual or classes of metabolites measured in the study are identified as precursors and/or products relative to synthetic or catabolic reactions with directionality marked by black arrows. Catalytic enzymes are noted next to the middle of the reactions arrow. Circled are enzymes whose genes were significantly related with COPD phenotypes in genomic analyses. In color are classes (arrowheads) or species (arrows) of metabolites that were associated with respective (color-coded) COPD phenotypes. Solid arrows indicate: 16–18 carbon chain sphingolipids; dotted arrows 24–26 carbon chain sphingolipids; single dash arrows: 14 carbon chain sphingolipids. The direction of the arrowhead or arrow marks the direction of association (i.e., up: increased; down: decreased). Closed-headed arrows represent changes with significance levels P < 0.05. (B, C) Superimposed on the sphingolipid metabolic pathways are deducted directions of sphingolipid metabolic flux, based on the results of the metabolo-genomic study, by disease phenotype, as noted.
Paper: Plasma Sphingolipids Associated with Chronic Obstructive Pulmonary Disease Phenotypes. Russell P. Bowler, et al. Am J Respir Crit Care Med. 2015 Feb 1;191(3):275-284. PMC4351578, F5
Pathway figure: Sphingolipids metabolo-genomic pathway patterns associated with chronic obstructive pulmonary disease (COPD) subphenotypes
